MNXR160495: Transport of 1-Arachidonoyl-Sn-Glycero-3-Phosphoethanolamine

Reaction: H(+) [side 1] + 1-arachidonoyl-sn-glycero-3-phosphoethanolamine [side 2] + ADP [side 1] + phosphate [side 1] = 1-arachidonoyl-sn-glycero-3-phosphoethanolamine [side 1] + ATP [side 1] + H2O [side 1]
Mass and charge balanced. Transport between compartments.
Compounds:
- H(+) (MNXM1; mnx:PROTON), H, charge 1, SMILES [H+]
- 1-arachidonoyl-sn-glycero-3-phosphoethanolamine (MNXM32717; chebi:64395), C25H44NO7P, charge 0, SMILES CCCCC/C=C\C/C=C\C/C=C\C/C=C\CCCC(=O)OC[C@@H](O)COP(=O)(O)OCCN
- ADP (MNXM40333; chebi:456216), C10H12N5O10P2, charge -3, SMILES NC1=NC=NC2=C1N=CN2[C@@H]1O[C@H](COP(=O)([O-])OP(=O)([O-])[O-])[C@@H](O)[C@H]1O
- phosphate (MNXM9; chebi:43474), HO4P, charge -2, SMILES [H]OP(=O)([O-])[O-]
- ATP (MNXM3; chebi:30616), C10H12N5O13P3, charge -4, SMILES NC1=NC=NC2=C1N=CN2[C@@H]1O[C@H](COP(=O)([O-])OP(=O)([O-])OP(=O)([O-])[O-])[C@@H](O)[C@H]1O
- H2O (WATER; mnx:WATER), H2O, charge 0, SMILES [H]O[H]

The same reaction in each source database:
- BiGG PEAR_HSABCt (Transport of 1-Arachidonoyl-Sn-Glycero-3-Phosphoethanolamine): ADP C10H12N5O10P2 [cytosol] + H+ [cytosol] + Phosphate [cytosol] + 1-Arachidonoyl-Sn-Glycero-3-Phosphoethanolamine [extracellular] = ATP C10H12N5O13P3 [cytosol] + H2O H2O [cytosol] + 1-Arachidonoyl-Sn-Glycero-3-Phosphoethanolamine [cytosol]
- VMH PEAR_HSABCt: Water [cytosol] + ATP [cytosol] + 1-Arachidonoyl-Sn-Glycero-3-Phosphoethanolamine [cytosol] => h [cytosol] + ADP [cytosol] + hydrogenphosphate [cytosol] + 1-Arachidonoyl-Sn-Glycero-3-Phosphoethanolamine [extracellular]
